Curated chemical-gene interactions, Comparative Toxicogenomics Database
Organism: Homo sapiens

The compound results in increased activity of protein:
- ESR1, ESR2 (PMID 26812056)
- CYP19A1 (PMID 11884232)

Interactions in context:
- [fludioxonil co-treated with N-(2,3-dichloro-4-hydroxyphenyl)-1-methylcyclohexanecarboxamide co-treated with the compound] results in increased activity of ESR1 protein (PMID 26812056)
- [fludioxonil co-treated with N-(2,3-dichloro-4-hydroxyphenyl)-1-methylcyclohexanecarboxamide co-treated with the compound] results in increased activity of ESR2 protein (PMID 26812056)

Compound: propamocarb (MeSH C033205)
